Pathway: biotin biosynthesis
Organism: Klebsiella pneumoniae subsp. pneumoniae (strain ATCC 700721 / MGH 78578)

Class: Cofactor biosynthesis

Member: 8-amino-7-oxononanoate synthase, gene bioF (KPN78578_07760), UniProt A6T6L6, EC 2.3.1.47
  6-carboxyhexanoyl-[ACP] + L-alanine + H(+) = (8S)-8-amino-7-oxononanoate + holo-[ACP] + CO2 [RHEA:42288]
  Cofactors: pyridoxal 5'-phosphate
  Evidence for the pathway: by sequence model
Member: Pimeloyl-[acyl-carrier protein] methyl ester esterase, gene bioH (KPN78578_37450), UniProt A6TF35, EC 3.1.1.85
  6-carboxyhexanoyl-[ACP] methyl ester + H2O = 6-carboxyhexanoyl-[ACP] + methanol + H(+) [RHEA:42700]
  Location: Cytoplasm
  Evidence for the pathway: by sequence model

Sub-pathway: biotin from 7,8-diaminononanoate
Step 2 of 2: Biotin synthase, gene bioB (KPN78578_07750), UniProt A6T6L5, EC 2.8.1.6
  (4R,5S)-dethiobiotin + (sulfur carrier)-SH + 2 reduced [2Fe-2S]-[ferredoxin] + 2 S-adenosyl-L-methionine = (sulfur carrier)-H + biotin + 2 5'-deoxyadenosine + 2 L-methionine + 2 oxidized [2Fe-2S]-[ferredoxin] [RHEA:22060]
  Cofactors: [4Fe-4S] cluster, [2Fe-2S] cluster
  Function: Catalyzes the conversion of dethiobiotin (DTB) to biotin by the insertion of a sulfur atom into dethiobiotin via a radical-based mechanism.
  Evidence for the pathway: by sequence model
